MNXR130498: reaction in the MetaNetX namespace

Reaction: mRNA [side 1] = mRNA [side 2]
Mass and charge balanced. Transport between compartments.

The same reaction in each source database:
- SABIO-RK 11426: mRNA [inside] <=> mRNA [outside]
